SH3TC2 (Homo sapiens): relations recorded in Comparative Toxicogenomics Database
Pathway Commons computed the links between genes from records about chemicals. Many just mean that two genes share a chemical or a treatment in the cited papers.

SH3TC2 has its expression controlled by TGFB1 [PMID 30165855].
SH3TC2 is affected by 17beta-estradiol [PMID 25321415, 30165855, 31614463]; BKM120 [PMID 36139627]; FR900359 [PMID 37730182]; N(alpha)-methyl-L-tryptophan [PMID 31054353]; O-methyleugenol [PMID 32234424]; S-(1,2-dichlorovinyl)-L-cysteine [PMID 35811015]; aflatoxin B1 [PMID 27153756]; all-trans-retinoic acid [PMID 23830798]; aristolochic acid A [PMID 33212167]; benzo[a]pyrene [PMID 27901495]; bisphenol A [PMID 25181051, 31601247, 31715268, 32145629, 32156529]; dioxygen [PMID 26516004]; fulvestrant [PMID 31601247]; gold molecular entity [PMID 34973136]; lipopolysaccharide [PMID 35811015]; methotrexate [PMID 24449571]; niclosamide [PMID 36318118]; silicon dioxide [PMID 25895662, 34973136]; sotorasib [PMID 36139627]; sulforaphane [PMID 31838189]; sunitinib [PMID 31533062]; titanium dioxide [PMID 34973136]; trametinib [PMID 36139627]; urethane [PMID 28818685].